Organism: Streptococcus pneumoniae (strain ATCC BAA-255 / R6)
Category: Metabolite Pathway / Drug Action

Description
Cephalexin is a first-generation cephalosporin used to treat certain susceptible bacterial infections. These infections include respiratory tract infections, otitis media, skin and skin structure infections, bone infections, and genitourinary tract infections. Cephalexin is administered orally as either 250 mg or 500 mg capsules. These capsules can be given 1 to 4 times daily, usually administered for seven days. Cephalexin inhibits penicillin binding proteins. Penicillin binding proteins are responsible for glycosyltransferase and transpeptidase reactions that lead to cross-linking of D-alanine and D-aspartic acid in bacterial cell walls. Inhibition of this protein leads to upregulation of autolytic enzymes and inhibition of cell wall synthesis. Cephalexin eventually leads to cell death. Side effects of taking cephalexin include abdominal pain, diarrhea, dyspepsia, gastritis, nausea, vomiting, erythema multiforme, genital pruritus, vaginitis, vaginal discharge, candidiasis, thrombocytopenia, neutropenia, eosinophilia, arthralgia, arthropathy, and arthritis.

Genes in the diagram
pbp2a

Compounds and other labels in the diagram
Cephalexin; D-Alanine; D-Aspartic acid; Penicillin; Peptide; Protein

References
PMID 31747187, PMID 33125081, PMID 31855361

Pathway: Cephalexin Action Pathway (New) (SMP0125317, PW126863)